stra6l (ZFIN:ZDB-GENE-070410-116)
GO-CAM causal activity model. Organism: Danio rerio.

Annotated activities:
- stra6l acts causally upstream of or within photoreceptor cell maintenance [PMID 29176573]
- stra6l acts causally upstream of or within photoreceptor cell outer segment organization [PMID 29176573]
- stra6l acts causally upstream of or within optokinetic behavior [PMID 29176573]
- stra6l has no recorded molecular function [GO_REF:0000015]
- stra6l acts causally upstream of or within retinol transport [PMID 29176573]
Other statements:
- stra6l (located in organelle outer membrane) [PMID 29176573]
- stra6l (located in plasma membrane) [PMID 29176573]